Pathway figure: Clash on the Toll pathway: competitive action between pesticides and zymosan A on components of innate immunity in Apis mellifera
Paper: A clash on the Toll pathway: competitive action between pesticides and zymosan A on components of innate immunity in Apis mellifera . Dani Sukkar, et al. Front Immunol. 2023;14:1247582. PMC10518393, F1

Caption: Response to zymosan A exposure in the Toll pathway of the invertebrate immune system.
